INSM1
Type: protein
Organism: Homo sapiens
Identifier: Q01101
Protein name: Insulinoma-associated protein 1

Curated causal relations that act on it:
- CREBBP (Histone lysine acetyltransferase CREBBP) increases the expression of INSM1 by transcriptional regulation (indirect).
  Evidence (PMID 17300785; Mus musculus, NIH-3T3 cell): The ngn3/E47 heterodimer selectively binds and activates the E-box3 of the INSM1 promoter. The endogenous ngn3 and CREB-binding protein (CBP) co-activator occupy the INSM1 promoter, resulting in hyper-acetylation of histone H3/H4 chromatin in a human neuroblastoma cell line, IMR-32.
- NEUROG3 (Neurogenin-3) increases the expression of INSM1 by transcriptional regulation (indirect).
  Evidence (PMID 17300785; Mus musculus, NIH-3T3 cell): The ngn3/E47 heterodimer selectively binds and activates the E-box3 of the INSM1 promoter. The endogenous ngn3 and CREB-binding protein (CBP) co-activator occupy the INSM1 promoter, resulting in hyper-acetylation of histone H3/H4 chromatin in a human neuroblastoma cell line, IMR-32.